methylmercaptan
Homo sapiens, Comparative Toxicogenomics Database, MeSH C005231

Interactions in context:
- SELENBP1 protein results in increased metabolism of methylmercaptan (PMID 29255262)
